MNXR191584: reaction in the MetaNetX namespace

Reaction: 7-O-methylluteone epoxide (MNXM147880) = dihydrofurano derivative (MNXM17287)
Not balanced or not checked.
Compounds:
- 7-O-methylluteone epoxide (MNXM147880; metacycM:CPD-15819), C21H20O7, charge 0, SMILES COC1=C(CC2OC2(C)C)C(O)=C2C(=O)C(C3=CC=C(O)C=C3O)=COC2=C1
- dihydrofurano derivative (MNXM17287; metacycM:Dihydrofurano-Derivatives), C21H22O7, charge 0, SMILES COC1=C(CCC(C)(C)O)C(O)=C2C(=O)C(C3=CC=C(O)C=C3O)=COC2=C1

The same reaction in each source database:
- ModelSEED rxn47829: 2 H+ + 7-O-methylluteone epoxide = Dihydrofurano-Derivatives
